# KRR1
Organism: Homo sapiens
Identifier: Q13601
Protein name: KRR1 small subunit processome component homolog

Regulation collected from pathway and interaction resources:
- FOXP3 (Forkhead box protein P3) regulates transcription of KRR1 [HTRIdb; PMID 20554955]
- Binding partners, no direction known: EWSR1 [HPRD, SPIKE; PMID 16189514, 16713569]; RPS14 [HINT, HuRI, IntAct; PMID 33961781, 34516797, 32296183]; SRPK1 [HINT, InnateDB; PMID 23602568, 32707033]

Intercellular roles and location: intracellular